(-)-Sympatol
KEGG compound C01869
Also called: (-)-Synephrine; (R)-Synephrine

Properties
- Formula: C9H13NO2
- Exact mass: 167.0946
- Mol weight: 167.20

Reactions
- (-)-Sympatol <=> 4-Hydroxyphenylacetaldehyde + Methylamine (R03359, EC 4.2.1.88)

Comment
- Synephrine

Cross-references
- CAS: 614-35-7
- PubChem: 4983
- ChEBI: 119
- J-GLOBAL: J56.760D
